MNXR204294: reaction in the MetaNetX namespace

Reaction: N-acetyl-D-galactosamine (MNXM1105933) + globoside (MNXM1560614) = penicillin G (MNXM1812) + H2O (WATER)
Not balanced or not checked.
Compounds:
- N-acetyl-D-galactosamine (MNXM1105933; chebi:28037), C8H15NO6, charge 0, SMILES CC(=O)N[C@H]1C(O)O[C@H](CO)[C@H](O)[C@@H]1O
- globoside (MNXM1560614; vmhM:gbside_hs), C56H102N2O23, charge 0, SMILES CCCCCCCCCCCCC/C=C\[C@@H](O)[C@H](CO[C@@H]1O[C@H](CO)[C@@H](O[C@@H]2O[C@H](CO)[C@H](O[C@H]3O[C@H](CO)[C@H](O)[C@H](O[C@@H]4O[C@H](CO)[C@H](O)[C@H](O)[C@H]4N=C(C)O)[C@H]3O)[C@H](O)[C@H]2O)[C@H](O)C1O)N=C(O)CCCCCCCCCCC
- penicillin G (MNXM1812; chebi:51354), C16H17N2O4S, charge -1, SMILES CC1(C)S[C@@H]2[C@H](NC(=O)CC3=CC=CC=C3)C(=O)N2[C@H]1C(=O)[O-]
- H2O (WATER; mnx:WATER), H2O, charge 0, SMILES [H]O[H]

The same reaction in each source database:
- VMH B3GNT36g: N-acetyl-D-galactosamine + globoside => beta GalNAc globoside + Water
